Regulator: TRIP6 (thyroid hormone receptor interactor 6)
Species: Homo sapiens
Database: CollecTRI2
Regulator class: candidate transcription cofactor
Content: signed links from curated resources and from text mining of abstracts (ExTRI2); counts in brackets are statements of an increase or a decrease

Activated targets (8):
- AKT1 (AKT serine/threonine kinase 1): ExTRI2 (2 up, 0 down); PMID 29080747, 37827326
- CDH2 (cadherin 2): ExTRI2; PMID 31424277
- CTNNB1 (catenin beta 1): ExTRI2; PMID 32082081
- CDH1 (cadherin 1): ExTRI2; PMID 31424277
- MAPK1 (mitogen-activated protein kinase 1): ExTRI2 (2 up, 0 down); PMID 15657077, 15988003
- VIM (vimentin): ExTRI2; PMID 31424277
- YAP1 (Yes1 associated transcriptional regulator): ExTRI2 (7 up, 0 down); PMID 32853630, 32151960, 29222344
- CCND1 (cyclin D1): ExTRI2; PMID 29080747

Repressed targets (6):
- FOXO3 (forkhead box O3): ExTRI2 (0 up, 2 down); PMID 29080747
- DCTN6 (dynactin subunit 6): ExTRI2 (0 up, 2 down); PMID 23339869
- CDKN1B (cyclin dependent kinase inhibitor 1B): ExTRI2 (0 up, 3 down); PMID 23339869, 29080747
- CDKN1A (cyclin dependent kinase inhibitor 1A): ExTRI2; PMID 29080747
- TRAF6 (TNF receptor associated factor 6): ExTRI2; PMID 27134758, 12619930
- TRAF2 (TNF receptor associated factor 2): ExTRI2; PMID 12619930

Targets with no sign in the literature, given a positive sign by the database's default rules (3):
- CDK6 (cyclin dependent kinase 6): TRRUST; PMID 24389100
- FOXC1 (forkhead box C1): ExTRI2; PMID 32046874
- LIMD1 (LIM domain containing 1): ExTRI2; PMID 33558314
